# rst2 regulon

Organism: Schizosaccharomyces pombe
Source: Gene Ontology annotations (PomBase)

Activated targets (3):
- ste11 (SPBC32C12.02), DNA-binding transcription factor Ste11: target of DNA-binding transcription activator activity, RNA polymerase II-specific, direct assay, during or as part of positive regulation of conjugation with cellular fusion, PMID 10982411; target of DNA-binding transcription activator activity, RNA polymerase II-specific, mutant phenotype, PMID 10982411; target of DNA-binding transcription activator activity, RNA polymerase II-specific, direct assay, during or as part of cellular response to glucose starvation, positive regulation of conjugation with cellular fusion, PMID 11739717
- fbp1 (SPBC1198.14c), fructose-1,6-bisphosphatase Fbp1: target of DNA-binding transcription activator activity, RNA polymerase II-specific, direct assay, during or as part of cellular response to glucose starvation, positive regulation of gluconeogenesis, PMID 11739717; target of DNA-binding transcription activator activity, RNA polymerase II-specific, experiment, during or as part of cellular response to glucose starvation, PMID 28934464
- mug14 (SPBC359.06), adducin, involved in actin cytoskeleton organization: target of DNA-binding transcription activator activity, RNA polymerase II-specific, experiment, PMID 34086083

Targets with no stated sign (146):
- SPOM_SPAC1039.02 (SPAC1039.02), phosphoprotein phosphatase: target of RNA polymerase II cis-regulatory region sequence-specific DNA binding, high-throughput direct assay, PMID 40015273
- pma1 (SPAC1071.10c), P3-type proton ATPase Pma1: target of RNA polymerase II cis-regulatory region sequence-specific DNA binding, high-throughput direct assay, PMID 40015273
- sir1 (SPAC10F6.01c), sulfite reductase beta subunit Sir1: target of RNA polymerase II cis-regulatory region sequence-specific DNA binding, high-throughput direct assay, PMID 40015273
- ppk1 (SPAC110.01), serine/threonine protein kinase Ppk1: target of RNA polymerase II cis-regulatory region sequence-specific DNA binding, high-throughput direct assay, PMID 40015273
- SPOM_SPAC110.06 (SPAC110.06), uncharacterized protein: target of RNA polymerase II cis-regulatory region sequence-specific DNA binding, high-throughput direct assay, PMID 40015273
- SPOM_SPAC1399.01C (SPAC1399.01c), transporter: target of RNA polymerase II cis-regulatory region sequence-specific DNA binding, high-throughput direct assay, PMID 40015273
- SPOM_SPAC1399.06 (SPAC1399.06), uncharacterized protein: target of RNA polymerase II cis-regulatory region sequence-specific DNA binding, high-throughput direct assay, PMID 40015273
- sfp1 (SPAC16.05c), transcription factor Sfp1: target of RNA polymerase II cis-regulatory region sequence-specific DNA binding, high-throughput direct assay, PMID 40015273
- SPOM_SPAC17A2.10C (SPAC17A2.10c), uncharacterized protein: target of RNA polymerase II cis-regulatory region sequence-specific DNA binding, high-throughput direct assay, PMID 40015273
- SPOM_SPAC17A2.11 (SPAC17A2.11), uncharacterized protein: target of RNA polymerase II cis-regulatory region sequence-specific DNA binding, high-throughput direct assay, PMID 40015273
- rrp1 (SPAC17A2.12), ATP-dependent DNA helicase: target of RNA polymerase II cis-regulatory region sequence-specific DNA binding, high-throughput direct assay, PMID 40015273
- pex7 (SPAC17D4.01), peroxin-7: target of RNA polymerase II cis-regulatory region sequence-specific DNA binding, high-throughput direct assay, PMID 40015273
- SPOM_SPAC1834.13 (SPAC1834.13), uncharacterized protein: target of RNA polymerase II cis-regulatory region sequence-specific DNA binding, high-throughput direct assay, PMID 40015273
- plb1 (SPAC1A6.04c), lysophospholipase 1: target of RNA polymerase II cis-regulatory region sequence-specific DNA binding, high-throughput direct assay, PMID 40015273
- pdc101 (SPAC1F8.07c), pyruvate decarboxylase: target of RNA polymerase II cis-regulatory region sequence-specific DNA binding, high-throughput direct assay, PMID 40015273
- SPOM_SPAC1F8.08 (SPAC1F8.08), uncharacterized protein: target of RNA polymerase II cis-regulatory region sequence-specific DNA binding, high-throughput direct assay, PMID 40015273
- SPOM_SPAC22F8.03C (SPAC22F8.03c), uncharacterized protein: target of RNA polymerase II cis-regulatory region sequence-specific DNA binding, high-throughput direct assay, PMID 40015273
- SPOM_SPAC26H5.09C (SPAC26H5.09c), gfo/idh/mocA family oxidoreductase: target of RNA polymerase II cis-regulatory region sequence-specific DNA binding, high-throughput direct assay, PMID 40015273
- SPOM_SPAC27E2.11C (SPAC27E2.11c), Schizosaccharomyces specific protein: target of RNA polymerase II cis-regulatory region sequence-specific DNA binding, high-throughput direct assay, PMID 40015273
- cbm1 (SPAC2E1P3.05c), cellulose-binding domain-containing protein: target of RNA polymerase II cis-regulatory region sequence-specific DNA binding, high-throughput direct assay, PMID 40015273
- eta2 (SPAC31G5.10), RNA polymerase I termination factor, Myb family Eta2: target of RNA polymerase II cis-regulatory region sequence-specific DNA binding, high-throughput direct assay, PMID 40015273
- hsr1 (SPAC3H1.11), DNA-binding transcription factor Hsr1: target of RNA polymerase II cis-regulatory region sequence-specific DNA binding, high-throughput direct assay, PMID 40015273
- SPOM_SPAC3H5.11 (SPAC3H5.11), NAD/NADH kinase: target of RNA polymerase II cis-regulatory region sequence-specific DNA binding, high-throughput direct assay, PMID 40015273
- hxk2 (SPAC4F8.07c), hexokinase 2: target of RNA polymerase II cis-regulatory region sequence-specific DNA binding, high-throughput direct assay, PMID 40015273
- mug114 (SPAC4F8.08), protein mug114: target of RNA polymerase II cis-regulatory region sequence-specific DNA binding, high-throughput direct assay, PMID 40015273
- mug115 (SPAC56F8.14c), protein mug115: target of RNA polymerase II cis-regulatory region sequence-specific DNA binding, high-throughput direct assay, PMID 40015273
- SPOM_SPAC56F8.15 (SPAC56F8.15), uncharacterized protein: target of RNA polymerase II cis-regulatory region sequence-specific DNA binding, high-throughput direct assay, PMID 40015273
- acp2 (SPAC631.01c), F-actin-capping protein beta subunit acp2: target of RNA polymerase II cis-regulatory region sequence-specific DNA binding, high-throughput direct assay, PMID 40015273
- bdf2 (SPAC631.02), bromodomain-containing protein: target of RNA polymerase II cis-regulatory region sequence-specific DNA binding, high-throughput direct assay, PMID 40015273
- SPOM_SPAC806.11 (SPAC806.11), uncharacterized protein: target of RNA polymerase II cis-regulatory region sequence-specific DNA binding, high-throughput direct assay, PMID 40015273
- yhb1 (SPAC869.02c), nitric oxide dioxygenase: target of RNA polymerase II cis-regulatory region sequence-specific DNA binding, high-throughput direct assay, PMID 40015273
- SPOM_SPAC8E11.08C (SPAC8E11.08c), uncharacterized protein: target of RNA polymerase II cis-regulatory region sequence-specific DNA binding, high-throughput direct assay, PMID 40015273
- SPOM_SPAC8E11.10 (SPAC8E11.10), sorbose reductase: target of RNA polymerase II cis-regulatory region sequence-specific DNA binding, high-throughput direct assay, PMID 40015273
- SPOM_SPAC8E11.12 (SPAC8E11.12), uncharacterized protein: target of RNA polymerase II cis-regulatory region sequence-specific DNA binding, high-throughput direct assay, PMID 40015273
- pvg1 (SPAC8F11.10c), Golgi pyruvyl transferase Pvg1: target of RNA polymerase II cis-regulatory region sequence-specific DNA binding, high-throughput direct assay, PMID 40015273
- SPOM_SPAC9E9.01 (SPAC9E9.01), uncharacterized protein: target of RNA polymerase II cis-regulatory region sequence-specific DNA binding, high-throughput direct assay, PMID 40015273
- atd1 (SPAC9E9.09c), aldehyde dehydrogenase: target of RNA polymerase II cis-regulatory region sequence-specific DNA binding, high-throughput direct assay, PMID 40015273
- pfl2 (SPAPB15E9.01c), protein Pfl2: target of RNA polymerase II cis-regulatory region sequence-specific DNA binding, high-throughput direct assay, PMID 40015273
- SPOM_SPAPB15E9.02C (SPAPB15E9.02c), uncharacterized protein: target of RNA polymerase II cis-regulatory region sequence-specific DNA binding, high-throughput direct assay, PMID 40015273
- SPOM_SPAPB15E9.06 (SPAPB15E9.06), uncharacterized protein: target of RNA polymerase II cis-regulatory region sequence-specific DNA binding, high-throughput direct assay, PMID 40015273
- rpn502 (SPAPB8E5.02c), 19S proteasome regulatory subunit Rpn502: target of RNA polymerase II cis-regulatory region sequence-specific DNA binding, high-throughput direct assay, PMID 40015273
- mae1 (SPAPB8E5.03), plasma membrane malate/succinate:proton symporter Mae1: target of RNA polymerase II cis-regulatory region sequence-specific DNA binding, high-throughput direct assay, PMID 40015273
- SPOM_SPATRNALYS.03 (SPATRNALYS.03), tRNA-Lys: target of RNA polymerase II cis-regulatory region sequence-specific DNA binding, high-throughput direct assay, PMID 40015273
- exg1 (SPBC1105.05), cell wall glucan 1,6-beta-glucosidase Exg1: target of RNA polymerase II cis-regulatory region sequence-specific DNA binding, high-throughput direct assay, PMID 40015273
- mrm1 (SPBC1347.13c), ribose methyltransferase: target of RNA polymerase II cis-regulatory region sequence-specific DNA binding, high-throughput direct assay, PMID 40015273
- ptr2 (SPBC13A2.04c), PTR family peptide transporter: target of RNA polymerase II cis-regulatory region sequence-specific DNA binding, high-throughput direct assay, PMID 40015273
- fhn1 (SPBC1685.13), eisosome assembly protein Fhn1: target of RNA polymerase II cis-regulatory region sequence-specific DNA binding, high-throughput direct assay, PMID 40015273
- zrt1 (SPBC16D10.06), high-affinity Zn(2+) transporter Zrt1: target of RNA polymerase II cis-regulatory region sequence-specific DNA binding, high-throughput direct assay, PMID 40015273
- zfs1 (SPBC1718.07c), zinc finger protein: target of RNA polymerase II cis-regulatory region sequence-specific DNA binding, high-throughput direct assay, PMID 40015273
- cnp3 (SPBC1861.01c), centromere protein: target of RNA polymerase II cis-regulatory region sequence-specific DNA binding, high-throughput direct assay, PMID 40015273
- abp2 (SPBC1861.02), ARS-binding protein Abp2: target of RNA polymerase II cis-regulatory region sequence-specific DNA binding, high-throughput direct assay, PMID 40015273
- atf1 (SPBC29B5.01), Atf-CREB family transcription factor Atf1: target of RNA polymerase II cis-regulatory region sequence-specific DNA binding, high-throughput direct assay, PMID 40015273
- SPOM_SPBC31A8.02 (SPBC31A8.02), pseudo: target of RNA polymerase II cis-regulatory region sequence-specific DNA binding, high-throughput direct assay, PMID 40015273
- tdh1 (SPBC32F12.11), glyceraldehyde-3-phosphate dehydrogenase Tdh1: target of RNA polymerase II cis-regulatory region sequence-specific DNA binding, high-throughput direct assay, PMID 40015273
- nep2 (SPBC32H8.02c), NEDD8 protease Nep2: target of RNA polymerase II cis-regulatory region sequence-specific DNA binding, high-throughput direct assay, PMID 40015273
- SPOM_SPBC32H8.15 (SPBC32H8.15), uncharacterized protein: target of RNA polymerase II cis-regulatory region sequence-specific DNA binding, high-throughput direct assay, PMID 40015273
- aat1 (SPBC359.03c), amino acid permease: target of RNA polymerase II cis-regulatory region sequence-specific DNA binding, high-throughput direct assay, PMID 40015273
- SPOM_SPBC36.02C (SPBC36.02c), spermidine family transporter: target of RNA polymerase II cis-regulatory region sequence-specific DNA binding, high-throughput direct assay, PMID 40015273
- mfs3 (SPBC36.03c), spermidine family transporter: target of RNA polymerase II cis-regulatory region sequence-specific DNA binding, high-throughput direct assay, PMID 40015273
- but2 (SPBC3D6.02), But2 family protein But2: target of RNA polymerase II cis-regulatory region sequence-specific DNA binding, high-throughput direct assay, PMID 40015273
- SPOM_SPBC3H7.05C (SPBC3H7.05c), uncharacterized protein: target of RNA polymerase II cis-regulatory region sequence-specific DNA binding, high-throughput direct assay, PMID 40015273
- SPOM_SPBC530.11C (SPBC530.11c), transcription factor: target of RNA polymerase II cis-regulatory region sequence-specific DNA binding, high-throughput direct assay, PMID 40015273
- SPOM_SPBC713.14C (SPBC713.14c), uncharacterized protein: target of RNA polymerase II cis-regulatory region sequence-specific DNA binding, high-throughput direct assay, PMID 40015273
- mpe1 (SPBP8B7.15c), RBBP6 family ubiquitin-protein ligase E3: target of RNA polymerase II cis-regulatory region sequence-specific DNA binding, high-throughput direct assay, PMID 40015273
- SPOM_SPBP8B7.32 (SPBP8B7.32), uncharacterized protein: target of RNA polymerase II cis-regulatory region sequence-specific DNA binding, high-throughput direct assay, PMID 40015273
- SPOM_SPBPB21E7.08 (SPBPB21E7.08), pseudo: target of RNA polymerase II cis-regulatory region sequence-specific DNA binding, high-throughput direct assay, PMID 40015273
- SPOM_SPBTRNAGLU.05 (SPBTRNAGLU.05), tRNA-Glu: target of RNA polymerase II cis-regulatory region sequence-specific DNA binding, high-throughput direct assay, PMID 40015273
- meu10 (SPCC1223.12c), GPI-anchored protein Meu10: target of RNA polymerase II cis-regulatory region sequence-specific DNA binding, high-throughput direct assay, PMID 40015273
- cbf12 (SPCC1223.13), DNA-binding transcription factor, CBF1/Su(H)/LAG-1 family Cbf12: target of RNA polymerase II cis-regulatory region sequence-specific DNA binding, high-throughput direct assay, PMID 40015273
- wtf11 (SPCC1281.08), wtf element Wtf11: target of RNA polymerase II cis-regulatory region sequence-specific DNA binding, high-throughput direct assay, PMID 40015273
- sap1 (SPCC1672.02c), switch-activating protein Sap1: target of RNA polymerase II cis-regulatory region sequence-specific DNA binding, high-throughput direct assay, PMID 40015273
- pcs60 (SPCC1827.03c), acetyl-CoA ligase: target of RNA polymerase II cis-regulatory region sequence-specific DNA binding, high-throughput direct assay, PMID 40015273
- bfr1 (SPCC18B5.01c), plasma membrane brefeldin A efflux transporter Bfr1: target of RNA polymerase II cis-regulatory region sequence-specific DNA binding, high-throughput direct assay, PMID 40015273
- duc1 (SPCC594.01), protein duc1: target of RNA polymerase II cis-regulatory region sequence-specific DNA binding, high-throughput direct assay, PMID 40015273
- SPOM_SPCC794.04C (SPCC794.04c), transporter: target of RNA polymerase II cis-regulatory region sequence-specific DNA binding, high-throughput direct assay, PMID 40015273
- SPOM_SPCC794.16 (SPCC794.16), uncharacterized protein: target of RNA polymerase II cis-regulatory region sequence-specific DNA binding, high-throughput direct assay, PMID 40015273
- prl3 (SPNCRNA.03), ncRNA: target of RNA polymerase II cis-regulatory region sequence-specific DNA binding, high-throughput direct assay, PMID 40015273
- SPOM_SPNCRNA.100 (SPNCRNA.100), ncRNA: target of RNA polymerase II cis-regulatory region sequence-specific DNA binding, high-throughput direct assay, PMID 40015273
- SPOM_SPNCRNA.1035 (SPNCRNA.1035), ncRNA: target of RNA polymerase II cis-regulatory region sequence-specific DNA binding, high-throughput direct assay, PMID 40015273
- SPOM_SPNCRNA.1133 (SPNCRNA.1133), ncRNA: target of RNA polymerase II cis-regulatory region sequence-specific DNA binding, high-throughput direct assay, PMID 40015273
- SPOM_SPNCRNA.1156 (SPNCRNA.1156), ncRNA: target of RNA polymerase II cis-regulatory region sequence-specific DNA binding, high-throughput direct assay, PMID 40015273
- SPOM_SPNCRNA.1157 (SPNCRNA.1157), ncRNA: target of RNA polymerase II cis-regulatory region sequence-specific DNA binding, high-throughput direct assay, PMID 40015273
- SPOM_SPNCRNA.1158 (SPNCRNA.1158), ncRNA: target of RNA polymerase II cis-regulatory region sequence-specific DNA binding, high-throughput direct assay, PMID 40015273
- SPOM_SPNCRNA.1165 (SPNCRNA.1165), ncRNA: target of RNA polymerase II cis-regulatory region sequence-specific DNA binding, high-throughput direct assay, PMID 40015273
- SPOM_SPNCRNA.1305 (SPNCRNA.1305), ncRNA: target of RNA polymerase II cis-regulatory region sequence-specific DNA binding, high-throughput direct assay, PMID 40015273
- tos2 (SPNCRNA.131), ncRNA: target of RNA polymerase II cis-regulatory region sequence-specific DNA binding, high-throughput direct assay, PMID 40015273
- SPOM_SPNCRNA.1389 (SPNCRNA.1389), ncRNA: target of RNA polymerase II cis-regulatory region sequence-specific DNA binding, high-throughput direct assay, PMID 40015273
- SPOM_SPNCRNA.1390 (SPNCRNA.1390), ncRNA: target of RNA polymerase II cis-regulatory region sequence-specific DNA binding, high-throughput direct assay, PMID 40015273
- SPOM_SPNCRNA.1391 (SPNCRNA.1391), ncRNA: target of RNA polymerase II cis-regulatory region sequence-specific DNA binding, high-throughput direct assay, PMID 40015273
- SPOM_SPNCRNA.1395 (SPNCRNA.1395), ncRNA: target of RNA polymerase II cis-regulatory region sequence-specific DNA binding, high-throughput direct assay, PMID 40015273
- SPOM_SPNCRNA.1425 (SPNCRNA.1425), ncRNA: target of RNA polymerase II cis-regulatory region sequence-specific DNA binding, high-throughput direct assay, PMID 40015273
- SPOM_SPNCRNA.1441 (SPNCRNA.1441), ncRNA: target of RNA polymerase II cis-regulatory region sequence-specific DNA binding, high-throughput direct assay, PMID 40015273
- SPOM_SPNCRNA.1443 (SPNCRNA.1443), ncRNA: target of RNA polymerase II cis-regulatory region sequence-specific DNA binding, high-throughput direct assay, PMID 40015273
- SPOM_SPNCRNA.1460 (SPNCRNA.1460), ncRNA: target of RNA polymerase II cis-regulatory region sequence-specific DNA binding, high-throughput direct assay, PMID 40015273
- SPOM_SPNCRNA.1471 (SPNCRNA.1471), ncRNA: target of RNA polymerase II cis-regulatory region sequence-specific DNA binding, high-throughput direct assay, PMID 40015273
- SPOM_SPNCRNA.1598 (SPNCRNA.1598), ncRNA: target of RNA polymerase II cis-regulatory region sequence-specific DNA binding, high-throughput direct assay, PMID 40015273
- SPOM_SPNCRNA.1599 (SPNCRNA.1599), ncRNA: target of RNA polymerase II cis-regulatory region sequence-specific DNA binding, high-throughput direct assay, PMID 40015273
- SPOM_SPNCRNA.1604 (SPNCRNA.1604), ncRNA: target of RNA polymerase II cis-regulatory region sequence-specific DNA binding, high-throughput direct assay, PMID 40015273
- SPOM_SPNCRNA.1605 (SPNCRNA.1605), ncRNA: target of RNA polymerase II cis-regulatory region sequence-specific DNA binding, high-throughput direct assay, PMID 40015273
- SPOM_SPNCRNA.1609 (SPNCRNA.1609), ncRNA: target of RNA polymerase II cis-regulatory region sequence-specific DNA binding, high-throughput direct assay, PMID 40015273
- SPOM_SPNCRNA.1622 (SPNCRNA.1622), ncRNA: target of RNA polymerase II cis-regulatory region sequence-specific DNA binding, high-throughput direct assay, PMID 40015273
- SPOM_SPNCRNA.1626 (SPNCRNA.1626), ncRNA: target of RNA polymerase II cis-regulatory region sequence-specific DNA binding, high-throughput direct assay, PMID 40015273
- SPOM_SPNCRNA.1645 (SPNCRNA.1645), ncRNA: target of RNA polymerase II cis-regulatory region sequence-specific DNA binding, high-throughput direct assay, PMID 40015273
- SPOM_SPNCRNA.1672 (SPNCRNA.1672), ncRNA: target of RNA polymerase II cis-regulatory region sequence-specific DNA binding, high-throughput direct assay, PMID 40015273
- SPOM_SPNCRNA.1673 (SPNCRNA.1673), ncRNA: target of RNA polymerase II cis-regulatory region sequence-specific DNA binding, high-throughput direct assay, PMID 40015273
- SPOM_SPNCRNA.1674 (SPNCRNA.1674), ncRNA: target of RNA polymerase II cis-regulatory region sequence-specific DNA binding, high-throughput direct assay, PMID 40015273
- SPOM_SPNCRNA.200 (SPNCRNA.200), ncRNA: target of RNA polymerase II cis-regulatory region sequence-specific DNA binding, high-throughput direct assay, PMID 40015273
- SPOM_SPNCRNA.253 (SPNCRNA.253), ncRNA: target of RNA polymerase II cis-regulatory region sequence-specific DNA binding, high-throughput direct assay, PMID 40015273
- SPOM_SPNCRNA.282 (SPNCRNA.282), ncRNA: target of RNA polymerase II cis-regulatory region sequence-specific DNA binding, high-throughput direct assay, PMID 40015273
- SPOM_SPNCRNA.292 (SPNCRNA.292), ncRNA: target of RNA polymerase II cis-regulatory region sequence-specific DNA binding, high-throughput direct assay, PMID 40015273
- SPOM_SPNCRNA.399 (SPNCRNA.399), ncRNA: target of RNA polymerase II cis-regulatory region sequence-specific DNA binding, high-throughput direct assay, PMID 40015273
- SPOM_SPNCRNA.400 (SPNCRNA.400), ncRNA: target of RNA polymerase II cis-regulatory region sequence-specific DNA binding, high-throughput direct assay, PMID 40015273
- SPOM_SPNCRNA.466 (SPNCRNA.466), ncRNA: target of RNA polymerase II cis-regulatory region sequence-specific DNA binding, high-throughput direct assay, PMID 40015273
- SPOM_SPNCRNA.471 (SPNCRNA.471), ncRNA: target of RNA polymerase II cis-regulatory region sequence-specific DNA binding, high-throughput direct assay, PMID 40015273
- SPOM_SPNCRNA.472 (SPNCRNA.472), ncRNA: target of RNA polymerase II cis-regulatory region sequence-specific DNA binding, high-throughput direct assay, PMID 40015273
- SPOM_SPNCRNA.488 (SPNCRNA.488), ncRNA: target of RNA polymerase II cis-regulatory region sequence-specific DNA binding, high-throughput direct assay, PMID 40015273
- prl53 (SPNCRNA.53), ncRNA: target of RNA polymerase II cis-regulatory region sequence-specific DNA binding, high-throughput direct assay, PMID 40015273
- SPNCRNA.5824: target of RNA polymerase II cis-regulatory region sequence-specific DNA binding, high-throughput direct assay, PMID 40015273
- SPOM_SPNCRNA.625 (SPNCRNA.625), ncRNA: target of RNA polymerase II cis-regulatory region sequence-specific DNA binding, high-throughput direct assay, PMID 40015273
- SPOM_SPNCRNA.626 (SPNCRNA.626), ncRNA: target of RNA polymerase II cis-regulatory region sequence-specific DNA binding, high-throughput direct assay, PMID 40015273
- SPOM_SPNCRNA.627 (SPNCRNA.627), ncRNA: target of RNA polymerase II cis-regulatory region sequence-specific DNA binding, high-throughput direct assay, PMID 40015273
- SPOM_SPNCRNA.628 (SPNCRNA.628), ncRNA: target of RNA polymerase II cis-regulatory region sequence-specific DNA binding, high-throughput direct assay, PMID 40015273
- tos1 (SPNCRNA.69), ncRNA: target of RNA polymerase II cis-regulatory region sequence-specific DNA binding, high-throughput direct assay, PMID 40015273
- SPOM_SPNCRNA.724 (SPNCRNA.724), ncRNA: target of RNA polymerase II cis-regulatory region sequence-specific DNA binding, high-throughput direct assay, PMID 40015273
- SPOM_SPNCRNA.777 (SPNCRNA.777), ncRNA: target of RNA polymerase II cis-regulatory region sequence-specific DNA binding, high-throughput direct assay, PMID 40015273
- SPOM_SPNCRNA.779 (SPNCRNA.779), ncRNA: target of RNA polymerase II cis-regulatory region sequence-specific DNA binding, high-throughput direct assay, PMID 40015273
- SPOM_SPNCRNA.781 (SPNCRNA.781), ncRNA: target of RNA polymerase II cis-regulatory region sequence-specific DNA binding, high-throughput direct assay, PMID 40015273
- SPOM_SPNCRNA.782 (SPNCRNA.782), ncRNA: target of RNA polymerase II cis-regulatory region sequence-specific DNA binding, high-throughput direct assay, PMID 40015273
- SPOM_SPNCRNA.783 (SPNCRNA.783), ncRNA: target of RNA polymerase II cis-regulatory region sequence-specific DNA binding, high-throughput direct assay, PMID 40015273
- SPOM_SPNCRNA.784 (SPNCRNA.784), ncRNA: target of RNA polymerase II cis-regulatory region sequence-specific DNA binding, high-throughput direct assay, PMID 40015273
- SPOM_SPNCRNA.826 (SPNCRNA.826), ncRNA: target of RNA polymerase II cis-regulatory region sequence-specific DNA binding, high-throughput direct assay, PMID 40015273
- SPOM_SPNCRNA.831 (SPNCRNA.831), ncRNA: target of RNA polymerase II cis-regulatory region sequence-specific DNA binding, high-throughput direct assay, PMID 40015273
- SPOM_SPNCRNA.857 (SPNCRNA.857), ncRNA: target of RNA polymerase II cis-regulatory region sequence-specific DNA binding, high-throughput direct assay, PMID 40015273
- SPOM_SPNCRNA.861 (SPNCRNA.861), ncRNA: target of RNA polymerase II cis-regulatory region sequence-specific DNA binding, high-throughput direct assay, PMID 40015273
- SPOM_SPNCRNA.863 (SPNCRNA.863), ncRNA: target of RNA polymerase II cis-regulatory region sequence-specific DNA binding, high-throughput direct assay, PMID 40015273
- SPOM_SPNCRNA.872 (SPNCRNA.872), ncRNA: target of RNA polymerase II cis-regulatory region sequence-specific DNA binding, high-throughput direct assay, PMID 40015273
- SPOM_SPNCRNA.873 (SPNCRNA.873), ncRNA: target of RNA polymerase II cis-regulatory region sequence-specific DNA binding, high-throughput direct assay, PMID 40015273
- SPOM_SPNCRNA.903 (SPNCRNA.903), ncRNA: target of RNA polymerase II cis-regulatory region sequence-specific DNA binding, high-throughput direct assay, PMID 40015273
- SPOM_SPNCRNA.917 (SPNCRNA.917), ncRNA: target of RNA polymerase II cis-regulatory region sequence-specific DNA binding, high-throughput direct assay, PMID 40015273
- SPOM_SPNCRNA.92 (SPNCRNA.92), ncRNA: target of RNA polymerase II cis-regulatory region sequence-specific DNA binding, high-throughput direct assay, PMID 40015273
- SPOM_SPNCRNA.93 (SPNCRNA.93), ncRNA: target of RNA polymerase II cis-regulatory region sequence-specific DNA binding, high-throughput direct assay, PMID 40015273
- SPOM_SPNCRNA.944 (SPNCRNA.944), ncRNA: target of RNA polymerase II cis-regulatory region sequence-specific DNA binding, high-throughput direct assay, PMID 40015273
- SPOM_SPNCRNA.954 (SPNCRNA.954), ncRNA: target of RNA polymerase II cis-regulatory region sequence-specific DNA binding, high-throughput direct assay, PMID 40015273
- SPOM_SPNCRNA.963 (SPNCRNA.963), ncRNA: target of RNA polymerase II cis-regulatory region sequence-specific DNA binding, high-throughput direct assay, PMID 40015273
- SPOM_SPNCRNA.989 (SPNCRNA.989), ncRNA: target of RNA polymerase II cis-regulatory region sequence-specific DNA binding, high-throughput direct assay, PMID 40015273
- SPOM_SPNCRNA.990 (SPNCRNA.990), ncRNA: target of RNA polymerase II cis-regulatory region sequence-specific DNA binding, high-throughput direct assay, PMID 40015273

Regulator gene: SPAC6F12.02, DNA-binding transcription factor, glucose starvation sensing, Rst2
